Ligand: Postn
Organism: Mus musculus
Protein name: Periostin

Receptors in cell-cell communication lists:
- Itgav (Integrin alpha-V): listed by CellTalkDB, ConnectomeDB2025; PMID 12235007, 27905395
- Itgav+Itgb3: listed by CellChatDB v2, LIANA mouse consensus; PERIOSTIN signalling; secreted signaling; PMID 26721738
- Itgav+Itgb5: listed by CellChatDB v2, LIANA mouse consensus; PERIOSTIN signalling; secreted signaling; PMID 26721738
- Itgb3 (Integrin beta-3): listed by CellTalkDB, ConnectomeDB2025; inferred from the human pair; PMID 12235007
- Egfr (Epidermal growth factor receptor): listed by CellTalkDB; PMID 16702213
- Itga5 (Integrin alpha-5): listed by CellTalkDB; PMID 12235007
- Itgb1 (Integrin beta-1): listed by CellTalkDB; PMID 27234502
- Itgb5 (Integrin beta-5): listed by ConnectomeDB2025; inferred from the human pair; PMID 12235007
- Ptk7 (Inactive tyrosine-protein kinase 7): listed by LIANA mouse consensus
- Stab1 (Stabilin-1): listed by ConnectomeDB2025; inferred from the human pair; PMID 36325910
- Stab2 (Stabilin-2): listed by ConnectomeDB2025; inferred from the human pair; PMID 36325910